Pathway figure: The role of iron in brain ageing and neurodegenerative disorders
Paper: The role of iron in brain ageing and neurodegenerative disorders. Roberta J Ward, et al. Lancet Neurol. ;13(10):1045-1060. PMC5672917, F1
Possible Homo sapiens genes, matched automatically to the figure's text: TF, CD200, HLA-DRB1

Caption: Iron enters the endothelial cells of the blood–brain barrier as a low molecular weight complex, or via transferrin receptor-1 mediated endocytosis of transferrin, or independently as non-transferrin-bound iron.– Transferrin receptors line the lumen of the brain and bind circulating differic–transferrin facilitating iron uptake into brain vascular endothelial cells via receptor–mediated endocytosis. Whether there is a DMT1–ferroportin-independent pathway to release ferric iron or differic-transferrin by exocytosis of recycling endosomes is unclear (vesicular export pathway, left side in brain vascular endothelial cells). Transferrin is synthesised by the choroid plexus or oligodentrocytes so that any ferric iron released from the abluminal side of the endothelial cells can form complexes with transferrin or alternatively low molecular weight molecules (eg, ascorbate, citrate, or ATP) to form non-transferrin-bound iron. Citrate and ATP can be released from the astrocytes. Whether there is a DMT1–ferroportin-dependent (non-vesicular export, right side in brain vascular endothelial cells) pathway to release ferrous iron, which would be rapidly converted to ferric iron via ceruloplasmin in the abluminal membranes, is also unknown. The glycosylphosphatidylinositol-anchored form of ceruloplasmin is highly expressed by astrocytes in the mammalian CNS and is physically associated with ferroportin. Astrocytes are ideally positioned to take up iron from the circulation and distribute it to other cells in the CNS. Astrocytes have the iron influx and efflux mechanisms needed for cell-to-cell transport of iron. DMT1 is expressed by astrocytes and probably mediates iron influx into these glial cells. Iron can be stored as ferritin in astrocytes and exported by a mechanism that involves ferroportin and ceruloplasmin. Oligodentrocytes might take up iron via the ferritin receptor Tim-2, or non-transferrin-bound iron via DMT1, or other non-vesicular iron import mechanisms. Neurons and microglia can influx iron via transferrin–transferrin receptor mediated uptake and efflux iron via ferroportin. IRPs (1 and 2), DMT1, and −IRE DMT1 (non-IRE form of DMT1 protein) are expressed mostly by astrocytes. Increased iron regulatory proteins expression might lead to increased expression of the +IRE form of DMT1. The role of hepcidin in orchestrating the regulation of egress from cells via ferroportin in different brain cells remains unclear. Neuron axons are wrapped with the myelin sheath, which is made of oligodendrocytes in an iron-dependent manner. Microglia form an association with neurons via CD200/CD200R to maintain the quiescent state. Microglia might take up iron via transferrin receptor and release iron via ferroportin. Dashed lines represent unknown regulation of iron. Solid arrows show iron movement. Reproduced and adapted from Mills and colleagues, by permission of Future Science. BBB=blood–brain barrier. TFR=transferrin receptor. Tf=transferrin. Fe2+=ferrous iron. Fe3+=ferric iron. BVEC=brain vascular endothelial cells. Cp=ceruloplasmin. Fpn=ferroportin. DMT1=divalent metal ion transporter 1. Ft=ferritin. IRP=iron regulatory protein. IRE=iron responsive or regulatory element. Hepc=hepcidin. N=nucleus. MS=myelin sheath. ?=unknown pathway or mechanism. CD200=OX-2 membrane glycoprotein. CD200R=CD200 receptor.
